Ascorbic Acid
Mustela putorius furo, Comparative Toxicogenomics Database, MeSH D001205

Interactions in context:
- [beta Carotene co-treated with alpha-Tocopherol co-treated with Ascorbic Acid] inhibits the reaction [4-(N-methyl-N-nitrosamino)-1-(3-pyridyl)-1-butanone results in increased expression of BAX protein] (PMID 16401635)
- [beta Carotene co-treated with alpha-Tocopherol co-treated with Ascorbic Acid] inhibits the reaction [4-(N-methyl-N-nitrosamino)-1-(3-pyridyl)-1-butanone results in increased phosphorylation of MAPK1 protein] (PMID 16401635)
- [beta Carotene co-treated with alpha-Tocopherol co-treated with Ascorbic Acid] inhibits the reaction [4-(N-methyl-N-nitrosamino)-1-(3-pyridyl)-1-butanone results in increased phosphorylation of MAPK3 protein] (PMID 16401635)
- [beta Carotene co-treated with alpha-Tocopherol co-treated with Ascorbic Acid] inhibits the reaction [4-(N-methyl-N-nitrosamino)-1-(3-pyridyl)-1-butanone results in increased phosphorylation of MAPK8 protein] (PMID 16401635)
- [beta Carotene co-treated with alpha-Tocopherol co-treated with Ascorbic Acid] inhibits the reaction [4-(N-methyl-N-nitrosamino)-1-(3-pyridyl)-1-butanone results in increased phosphorylation of PCNA protein] (PMID 16401635)
- [beta Carotene co-treated with alpha-Tocopherol co-treated with Ascorbic Acid] inhibits the reaction [4-(N-methyl-N-nitrosamino)-1-(3-pyridyl)-1-butanone results in increased expression of TP53 protein] (PMID 16401635)
- [beta Carotene co-treated with alpha-Tocopherol co-treated with Ascorbic Acid] inhibits the reaction [4-(N-methyl-N-nitrosamino)-1-(3-pyridyl)-1-butanone results in increased phosphorylation of TP53 protein] (PMID 16401635)
